Causal activity model. Organism: Mus musculus.

1. protein binding, enabled by Cfh [PMID 28228282]
   input: Itgam [PMID 28228282]
2. activity of Cfh [PMID 28228282]
   is causally upstream of or within inflammatory response [PMID 28228282]
3. activity of Cfh [PMID 28228282]
   is causally upstream of or within step 4 (monocyte aggregation) [PMID 28228282] (Cfh deletion protected the mice from the pathogenic subretinal accumulation of mononuclear phagocytes)
4. monocyte aggregation
   part of: inflammatory response [PMID 28228282]
5. protein binding, enabled by Itgam [PMID 28228282]
   input: Cfh [PMID 28228282]
6. activity of Thbs1 [PMID 28228282]
   is causally upstream of or within step 7 (monocyte aggregation) [PMID 28228282]
7. monocyte aggregation
   part of: inflammatory response [PMID 28228282]
8. activity of Cd47 [PMID 28228282]
   is causally upstream of or within step 9 (monocyte aggregation) [PMID 28228282]
9. monocyte aggregation
   part of: inflammatory response [PMID 28228282]
10. activity of Cd47 [PMID 28228282]
   is causally upstream of or within inflammatory response [PMID 28228282]

Gene products: Cd47, Cfh, Itgam, Thbs1

Model: mouse Cfh PMID:28228282